Organism: Homo sapiens
Source: DisGeNet, disease

Members (5):
AKR1C1, AKR1C2, AKR1C3, HSD17B3, LHCGR

Category: Hermaphroditism